Brief Review of Bone Cell Function and Importance
A Brief Review of Bone Cell Function and Importance. Veronika Šromová, et al. Cells. 2023 Nov;12(21). PMC10648520, F8

Activated Wnt signaling pathway: (1) the Wnt ligand binds to Frizzled and LRP5/6 receptors; (2) Frizzled interacts with Disheveled (Dsh); (3) β-catenin translocates into the nucleus; (4) β-catenin forms a complex with various enhanceosome proteins

Text mining of the figure suggests these Homo sapiens genes: LRP5, LRP6, CTNNB1
